Pathway figure: Heme metabolism and the microglial toll‐like receptor 4 (TLR4) signaling pathway following SAH: In the subarachnoid space, free heme is metabolized by heme oxygenase (HO)‐1, releasing iron (Fe2+), biliverdin, and carbon monoxide (CO)
Paper: The role of TLR4 and HO‐1 in neuroinflammation after subarachnoid hemorrhage. Yosuke Akamatsu, et al. J Neurosci Res. 2020 Mar;98(3):549-556. PMC6980436, Figure 1
Text mining of the figure suggests these Homo sapiens genes: MYD88, ICAM1, HMGB1, TLR4, TLR9

Caption: Heme metabolism and the microglial toll‐like receptor 4 (TLR4) signaling pathway following SAH: In the subarachnoid space, free heme is metabolized by heme oxygenase (HO)‐1, releasing iron (Fe2+), biliverdin, and carbon monoxide (CO). Deferoxamine (DFX), an iron‐chelating agent, decreases the oxidative toxicity of free iron and increase the HO‐1‐mediated neuroprotective effect. Low‐dose CO also has neuroprotective effect by increasing erythrophagocytosis. Heme initiates microglial TLR4 signaling and activates the myeloid differentiation primary response protein 88 dependent (MyD88) in early phase of SAH and the toll receptor associated activator of interferon‐dependent (TRIF) cascade in late phase of SAH. MyD88 triggers the expression of nuclear factor‐κB (NF‐κB) and mitogen‐activate protein kinase (MAPK), resulting in apoptosis and pro‐inflammatory gene expression. BBB, brain–blood barrier; ICAM‐1, intercellular adhesion molecule 1; and VCAM‐1, vascular cell adhesion molecule 1 [Color figure can be viewed at https://www.wileyonlinelibrary.com]
